Thyroid Hormone Synthesis (SMP0000716, PW000693)

Organism: Homo sapiens
Category: Metabolite Pathway / Metabolic

Reactions and transport
1. Transport: Iodide [Cytosol] => Iodide [Extracellular Space]; transporter: Pendrin (SLC26A4)
2. Transport: Iodide + Sodium => Iodide [Cytosol] + Sodium [Cytosol]; transporter: Sodium/iodide cotransporter (SLC5A5)
3. Iodide + Hydrogen peroxide + Thyroglobulin (TG) => Thyroglobulin (TG) + 2 Water; catalyst: Thyroid peroxidase (CYBA, DUOX1, CYBB, NOX3, TPO, NOX4, DUOX2); EC 1.11.1.8; in Cytosol
4. Transport: Thyroglobulin (TG) [Extracellular Space] => Thyroglobulin (TG) [Cytosol]
5. Transport: Thyroglobulin (TG) [Extracellular Space] => Thyroglobulin (TG) [Cytosol]
6. Hydrogen peroxide + Thyroglobulin (TG) => Thyroglobulin (TG) + 2 Water; catalyst: Thyroid peroxidase (CYBA, DUOX1, CYBB, NOX3, TPO, NOX4, DUOX2); EC 1.11.1.8; in Cytosol
7. Transport: Thyroglobulin (TG) [Endocytic Vesicle] => Thyroglobulin (TG) [Cytosol]
8. Transport: Thyroglobulin (TG) [Exocytic Vesicle] => Thyroglobulin (TG) [Cytosol]
9. Transport: Thyroglobulin (TG) [Cytosol] => Thyroglobulin (TG) [Endocytic Vesicle]
10. Transport: Thyroglobulin (TG) [Nucleus] => Thyroglobulin (TG) [Exocytic Vesicle]
11. Thyroglobulin (TG) => Liothyronine + Thyroglobulin (TG); in Endocytic Vesicle
12. Transport: Liothyronine [Exocytic Vesicle] => Liothyronine [Extracellular Space]
13. Transport: Liothyronine [Endocytic Vesicle] => Liothyronine [Cytosol]
14. Transport: Liothyronine [Cytosol] => Liothyronine [Exocytic Vesicle]
15. Thyroglobulin (TG) => Thyroglobulin (TG) + Thyroxine; in Endocytic Vesicle
16. Transport: Thyroxine [Endocytic Vesicle] => Thyroxine [Cytosol]
17. Transport: Thyroxine [Cytosol] => Thyroxine [Exocytic Vesicle]
18. Transport: Thyroxine [Exocytic Vesicle] => Thyroxine [Extracellular Space]
19. Iodide + Hydrogen peroxide + Thyroglobulin (TG) => Thyroglobulin (TG) + 2 Water; catalyst: Thyroid peroxidase (CYBA, DUOX1, CYBB, NOX3, TPO, NOX4, DUOX2); EC 1.11.1.8; in Cytosol
20. Iodide + Hydrogen peroxide + Thyroglobulin (TG) => Thyroglobulin (TG) + Water; catalyst: Thyroid peroxidase (CYBA, DUOX1, CYBB, NOX3, TPO, NOX4, DUOX2); EC 1.11.1.8; in Cytosol

Linked pathways
Thyroglobulin secretion via Thyroglobulin

Proteins
NADPH oxidase 4 (NOX4, Q9NPH5); Thyroid peroxidase (TPO, P07202); Cytochrome b-245 heavy chain (CYBB, P04839); Dual oxidase 2 (DUOX2, Q9NRD8); NADPH oxidase 3 (NOX3, Q9HBY0); Sodium/iodide cotransporter (SLC5A5, Q92911); Cytochrome b-245 light chain (CYBA, P13498); Dual oxidase 1 (DUOX1, Q9NRD9); Thyroglobulin (TG, P01266); Pendrin (SLC26A4, F5H104)

Metabolites
Hydrogen peroxide; Iodide; Liothyronine; Sodium; Thyroxine; Water

Description
Thyroid hormone synthesis is a process that occurs in the thyroid gland in humans that results in the production of thyroid hormones which regulate many different processes in the body, such as metabolism, temperature regulation and growth/development. Thyroid hormone synthesis begins in the nucleus of a thyroid follicular cell, as thyroglobulin synthesis occurs here and is transported to the endoplasmic reticulum. From there, thyroglobulin transported through endocytosis into the intracellular space, and then transported through exocytosis to the follicle colloid. There, thyroglobulin is joined by iodide that has been transported from the blood, through the thyroid follicular cell and arrived in the the follicle colloid using pendrin, and hydrogen peroxide to be catalyzed by thyroid peroxidase, creating thyroglobulin + iodotyrosine. Then, iodide, hydrogen peroxide and thyroidperoxidase create thyroglobulin + 3,5-diiodo-L-tyrosine. Thyroglobulin+3,5-diiodo-L-tyrosine then joins with hydrogen peroxide and thyroid peroxidase to create thyroglobulin + 2-aminoacrylic acid and thyroglobulin+liothyronine. Thyroglobulin + liothyronine then goes through two processes, the first being its transportation into the cell and undergoing of proteolysis, which is followed by liothyronine being transported into the bloodstream. The second process is thyroglobulin + liothyronine being catalyzed by thyroid peroxidase and resulting in the production of thyroglobulin + thyroxine. Thyroglobulin + thyroxine is then transported back into the cell, undergoes proteolysis, and thyroxine alone is transported back out of the cell and into the bloodstream.

References
PMID 8948423, PMID 14381510, PMID 8806637, PMID 9329364, PMID 15057824, PMID 8094490, PMID 3595599, PMID 9186272, PMID 10468986, PMID 3475693, PMID 3453124, PMID 12139950, PMID 9790760